Signaling pathways governing the dual regulatory role of PAI-1 in osteogenic differentiation
PAI-1: A Key Signal at the Crossroads of Stem Cell Differentiation and Senescence. Jihan Ke, et al. Int J Mol Sci. 2026 Jan;27(1). PMC12785347, F2

Signaling pathways governing the dual regulatory role of PAI-1 in osteogenic differentiation. The schematic illustrates the context-dependent mechanisms by which PAI-1 either promotes (left panel, blue arrows) or inhibits (right panel, red arrows) osteogenesis. (Left Panel) PAI-1 promotes osteogenesis primarily through the BMP-2/Smad signaling pathway (activated by PAI-1 conditioned medium, P-CM) and by stabilizing ECM via inhibition of uPA/tPA-mediated proteolysis. Additionally, Metformin (MF) enhances osteogenesis by downregulating miR-181a-5p, thereby relieving the suppression of PAI-1.(Right Panel) Conversely, under pathological conditions such as diabetes (hyperglycemia), glucocorticoid (GC/Dex) administration, or aging, elevated PAI-1 levels inhibit key osteogenic transcription factors (Runx2, Osterix) and promote adipogenesis (via PPARγ). Pharmacological inhibition of PAI-1 (e.g., iPAI-1) or genetic knockdown restores osteoblast differentiation by activating MMP-9 and enhancing Runx2 expression. Abbreviations: ALP, alkaline phosphatase; BMP-2, bone morphogenetic protein-2; BSP, bone sialoprotein; Col1, type I collagen; Dex, dexamethasone; ECM, extracellular matrix; GC, glucocorticoids; HIF-1α, hypoxia-inducible factor-1alpha; HO, heterotopic ossification; iPAI-1, small molecule PAI-1 inhibitor; JAK-STAT, Janus kinase-signal transducer and activator of transcription; MCSF, macrophage colony-stimulating factor; MF, metformin; MMP, matrix metalloproteinase; NFATc1, nuclear factor of activated T-cells, cytoplasmic 1; NFIC, nuclear factor I C; NF-κB, nuclear factor kappa-light-chain-enhancer of activated B cells; OCN, osteocalcin; OPG, osteoprotegerin; OSX, osterix; P-CM, PAI-1 transfected cell-conditioned medium; PPARγ, peroxisome proliferator-activated receptor gamma; RANKL, receptor activator of nuclear factor kappa-B ligand; RANTES, regulated on activation, normal T cell expressed and secreted; Runx2, Runt-related transcription factor 2; TGF-β, transforming growth factor-beta; tPA, tissue-type plasminogen activator; uPA, urokinase-type plasminogen activator; VEGF, vascular endothelial growth factor

Possible Homo sapiens genes, matched automatically to the figure's text: BMP2, SMAD1, SMAD5, VTN, RUNX2, NFIC, NFATC1, GC, TH
